tRNA (guanine26-N2/guanine27-N2)-dimethyltransferase
EC 2.1.1.215
Class: Transferases > Transferring one-carbon groups > Methyltransferases
Systematic name: S-adenosyl-L-methionine:tRNA (guanine26-N2/guanine27-N2)-dimethyltransferase
Also called: Trm1 (ambiguous); tRNA (N2,N2-guanine)-dimethyltransferase; tRNA (m2(2G26) methyltransferase; Trm1[tRNA (m2(2)G26) methyltransferase]

Reaction
- 4 S-adenosyl-L-methionine + guanine26/guanine27 in tRNA = 4 S-adenosyl-L-homocysteine + N2-dimethylguanine26/N2-dimethylguanine27 in tRNA

Substrates
- S-adenosyl-L-methionine; guanine26/guanine27 in tRNA

Products
- S-adenosyl-L-homocysteine; N2-dimethylguanine26/N2-dimethylguanine27 in tRNA

Comment
- The enzyme from Aquifex aeolicus is similar to the TRM1 methyltransferases of archaea and eukarya (see EC 2.1.1.216, tRNA (guanine26-N2)-dimethyltransferase). However, it catalyses the double methylation of guanines at both positions 26 and 27 of tRNA.

Orthologs
- tRNA (guanine26-N2/guanine27-N2)-dimethyltransferase (TRMT1, trm1, K00555): human TRMT1; budding yeast TRM1; Arabidopsis AT3G02320, AT3G56330, AT5G15810

History
- EC 2.1.1.215 created 2011 (EC 2.1.1.32 created 1972, part transferred 2011 to EC 2.1.1.215)

References
- Awai T et al. Aquifex aeolicus tRNA (N2,N2-guanine)-dimethyltransferase (Trm1) catalyzes transfer of methyl groups not only to guanine 26 but also to guanine 27 in tRNA. J Biol Chem 284:20467-78 (2009) PMID:19491098
